Y48A6B.9, Protein Y48A6B.9 (Caenorhabditis elegans)

Lipid-related gene in the LIPID MAPS Proteome Database (LMP008198). Gene ID 176534.

GO function: oxidoreductase activity (IEA); zinc ion binding (IEA)
Domains: Alcohol dehydrogenase superfamily, zinc-type